SLC29A2 (Homo sapiens): relations recorded in Comparative Toxicogenomics Database
Pathway Commons computed the links between genes from records about chemicals. Many just mean that two genes share a chemical or a treatment in the cited papers.

SLC29A2 catalyses a step that precedes the step catalysed by ADA [PMID 9396714, 10722669, 12381379, 12838422, 15016824, 16221767 and 1 more].
SLC29A2 changes the state of ADORA1 [PMID 9396714, 18404447, 20571079]; ADORA2A [PMID 9396714, 18404447]; ADORA3 [PMID 9396714, 11520205, 18404447, 20571079]; BID [PMID 9396714, 16469385, 17303086]; CASP3 [PMID 9353301, 9396714, 10366666, 11085929, 11570579, 16469385 and 1 more]; CASP9 [PMID 9353301, 9396714, 10366666, 11085929, 27374097]; GDNF [PMID 9396714, 34070360]; PGF [PMID 9396714, 34070360]; PTK2 [PMID 9396714, 11570579, 16469385, 17303086, 20063052]; RIPK1 [PMID 9396714, 24224954]; TGFA [PMID 9396714, 34070360]; TNF [PMID 9396714, 21538184]; VEGFA [PMID 9396714, 20067761].
SLC29A2 has its expression controlled by TGFB1 [PMID 30165855].
SLC29A2 is affected by 17beta-estradiol [PMID 30165855]; 4,4'-sulfonyldiphenol [PMID 27685785]; 5-aza-2'-deoxycytidine [PMID 19194470]; 5-azacytidine [PMID 19194470]; Arsenic [PMID 25304211]; Copper [PMID 20971185]; FR900359 [PMID 37730182]; N(alpha)-methyl-L-tryptophan [PMID 31054353]; NBMPR [PMID 10366666]; Vincristine [PMID 23649840]; Zinc deficiency [PMID 18356318]; acrolein [PMID 32699268]; alpha-pinene [PMID 32699268]; bisphenol A [PMID 27685785, 30248606]; cadmium atom [PMID 24376830]; cisplatin [PMID 27392435, 27594783]; dicrotophos [PMID 28302478]; dipyridamole [PMID 10366666]; doxorubicin [PMID 29803840]; ethyl methanesulfonate [PMID 23649840]; formaldehyde [PMID 23649840]; methyl methanesulfonate [PMID 23649840, 26011545]; ozone [PMID 32699268]; paracetamol [PMID 29067470]; rotenone [PMID 29955902].
SLC29A2 is affected by silicon dioxide [PMID 25351596]; sunitinib [PMID 31533062]; thimerosal [PMID 27188386]; triclosan [PMID 30510588]; valproic acid [PMID 25979313, 29154799]; volatile organic compound [PMID 32699268].